LINC02337 (Homo sapiens): relations recorded in Comparative Toxicogenomics Database

LINC02337 is affected by Aflatoxin B2 alpha [PMID 30157460]; aflatoxin B1 [PMID 30157460].